Drug: Phenibut
KEGG drug D10509

Properties
- Formula: C10H13NO2
- Exact mass: 179.0946
- Mol weight: 179.22

Efficacy
- Nootropic

Classification
- Anatomical Therapeutic Chemical (ATC) classification > N NERVOUS SYSTEM > N06 PSYCHOANALEPTICS > N06B PSYCHOSTIMULANTS, AGENTS USED FOR ADHD AND NOOTROPICS > N06BX Other psychostimulants and nootropics > N06BX22 Phenibut

Comment
- GABA derivative
- ATC code: N06BX22

Cross-references
- CAS: 1078-21-3
- PubChem: 172232602
